Organism: Homo sapiens
Source: UniProt tissue, tissue

Members (3):
1. CASP14, ERV3-1, LSS

Category: Sebaceous glands